Schematic diagram of fructose-mediated adipocyte expansion and potential mechanisms underlying HO-1-mediated improvement of fructose-induced adipocyte hypertrophy
HO-1 Upregulation Attenuates Adipocyte Dysfunction, Obesity, and Isoprostane Levels in Mice Fed High Fructose Diets. Zeid Khitan, et al. J Nutr Metab. 2014;2014:980547. PMC4175747, F9

Schematic diagram of fructose-mediated adipocyte expansion and potential mechanisms underlying HO-1-mediated improvement of fructose-induced adipocyte hypertrophy. Excessive fructose consumption is accompanied by decreases in HO-1 gene expression and a concurrent increase in cellular heme levels. Increase in cellular heme results in lipid peroxidation of the essential fatty acid, arachidonic acid, via activation of ROS. The metabolite of this process is isoprostane and, therefore, heme catalyzes isoprostane synthesis. Isoprostane release induces adipocyte hypertrophy and dysfunction. In contrast, the increase in HO-1 expression and HO activity by pharmacological agents, for example, CoPP, leads to a decrease in the cellular heme pool and an increase in the canonical Wnt pathway and of adiponectin. Adiponectin enhances the antioxidant mechanisms, thereby decreasing lipid droplet size along with attenuation of isoprostane production. An increase in HO activity lowers lipid peroxidation, thereby decreasing isoprostane production and diminishing expression of the adipogenic markers Peg-1/Mest, FAS, and aP2, resulting in the lowering of adipocyte hypertrophy. Thus, activation of the HO-1-adiponectin axis along with an increase in the canonical Wnt cascade results in decreased heme (prooxidant) levels and isoprostane production in adipocytes and a decrease in fructose-mediated adipocyte dysfunction and lipid accumulation.
